Phosphoribosylformylglycinamidine cyclo-ligase (gene PURM, UniProt A5UM16, HMDBP13465); also called AIR synthase, AIRS, Phosphoribosyl-aminoimidazole synthetase

Organism: Methanobrevibacter smithii ATCC 35061
EC: 6.3.3.1
Domains: AIRS (PF00586), AIRS_C (PF02769)

Associated metabolites:
Acetamidine

Pathways:
Biosynthesis of secondary metabolites (map01110); IMP biosynthesis via de novo pathway; Purine metabolism (map00230)

Gene Ontology:
Biological process: 'de novo' IMP biosynthetic process
Cellular component: cytoplasm
Molecular function: ATP binding; phosphoribosylformylglycinamidine cyclo-ligase activity

References:
PMID 17563350